# (Z)-4-Hydroxyphenylacetaldoxime <=> 4-Hydroxyphenylacetonitrile + H2O
KEGG reaction R04306

## Equation
(Z)-4-Hydroxyphenylacetaldoxime <=> 4-Hydroxyphenylacetonitrile + H2O

## Compounds
* H2O (C00001, H2O)
* 4-Hydroxyphenylacetonitrile (C03766, C8H7NO)
* (Z)-4-Hydroxyphenylacetaldoxime (C04353, C8H9NO2)

## Substrate-product pairs
* 4-Hydroxyphenylacetonitrile / (Z)-4-Hydroxyphenylacetaldoxime (RC01076)

## Enzymes
* 4-hydroxyphenylacetaldehyde oxime monooxygenase (EC 1.14.14.37)

## Orthologs
* 4-hydroxyphenylacetaldehyde oxime monooxygenase (CYP71E1, K13029)

## Comment
* the second step of three-step reaction (see R05728, R11442+R04306+R02708)
* subsequently R02708

## Cross-references
* RHEA: 50731

## References
* Bak S et al. Cloning of three A-type cytochromes P450, CYP71E1, CYP98, and CYP99 from Sorghum bicolor (L.) Moench by a PCR approach and identification by expression in Escherichia coli of CYP71E1 as a multifunctional cytochrome P450 in the biosynthesis of the cyanogenic glucoside dhurrin. Plant Mol Biol 36:393-405 (1998) PMID:9484480
